# Calcitriol
Organism: Homo sapiens

Receptors in cell-cell communication lists:
1. VDR (Vitamin D3 receptor): listed by MEBOCOST, MetaLinksDB; metabolite nuclear receptor; metabolite activation; metabolite binding; score 999; metabolite inhibition; PMID 29657326, 15077124, 20303786, 28008815, 9211344, 8574944, 9211349, 19667157, 16061850, 10079704, 17629157, 15225804, 21337382, 19371337, 21647319, 16048257, 29367669, 22276021, 29113124, 24597598, 27530414, 12899526, 9144338, 20798257, 12465754, 18290711, 33348854, 33354999, 26000306, 15861036, 12753260, 10633458, 16886687, 17489022, 19034868, 19705334, 25614680, 33211721, 22213328, 8147918, 24060611, 7552094, 20592360, 22720752
2. ABCB1 (ATP-dependent translocase ABCB1): listed by MetaLinksDB; metabolite inhibition; score 938; metabolite activation
3. AR (Androgen receptor): listed by MetaLinksDB; metabolite binding; score 929; metabolite activation
4. CSF1R (Macrophage colony-stimulating factor 1 receptor): listed by MetaLinksDB; metabolite inhibition; score 829
5. EGFR (Epidermal growth factor receptor): listed by MetaLinksDB; metabolite activation; score 950
6. ESR1 (Estrogen receptor): listed by MetaLinksDB; metabolite binding; score 925; metabolite inhibition
7. ESR2 (Estrogen receptor beta): listed by MetaLinksDB; metabolite binding; score 518
8. ESRRA (Steroid hormone receptor ERR1): listed by MetaLinksDB; metabolite binding; score 518
9. ESRRB (Steroid hormone receptor ERR2): listed by MetaLinksDB; metabolite binding; score 518
10. ESRRG (Estrogen-related receptor gamma): listed by MetaLinksDB; metabolite binding; score 518
11. NR0B1 (Nuclear receptor subfamily 0 group B member 1): listed by MetaLinksDB; metabolite binding; score 518
12. NR0B2 (Nuclear receptor subfamily 0 group B member 2): listed by MetaLinksDB; metabolite binding; score 562
13. NR1H2 (Oxysterols receptor LXR-beta): listed by MetaLinksDB; metabolite binding; score 554
14. NR1H3 (Oxysterols receptor LXR-alpha): listed by MetaLinksDB; metabolite binding; score 518
15. NR1H4 (Bile acid receptor): listed by MetaLinksDB; metabolite binding; score 565
16. NR1I2 (Nuclear receptor subfamily 1 group I member 2): listed by MetaLinksDB; metabolite binding; score 627
17. NR1I3 (Nuclear receptor subfamily 1 group I member 3): listed by MetaLinksDB; metabolite binding; score 554
18. NR2C1 (Nuclear receptor subfamily 2 group C member 1): listed by MetaLinksDB; metabolite binding; score 518
19. NR2C2 (Nuclear receptor subfamily 2 group C member 2): listed by MetaLinksDB; metabolite binding; score 518
20. NR2E1 (Nuclear receptor subfamily 2 group E member 1): listed by MetaLinksDB; metabolite binding; score 518
21. NR2F1 (COUP transcription factor 1): listed by MetaLinksDB; metabolite binding; score 578
22. NR2F2 (COUP transcription factor 2): listed by MetaLinksDB; metabolite binding; score 518
23. NR2F6 (Nuclear receptor subfamily 2 group F member 6): listed by MetaLinksDB; metabolite binding; score 518
24. NR3C1 (Glucocorticoid receptor): listed by MetaLinksDB; metabolite binding; score 732
25. NR3C2 (Mineralocorticoid receptor): listed by MetaLinksDB; metabolite binding; score 518
26. NR6A1 (Nuclear receptor subfamily 6 group A member 1): listed by MetaLinksDB; metabolite binding; score 518
27. PGR (Progesterone receptor): listed by MetaLinksDB; metabolite binding; score 518
28. PPARD (Peroxisome proliferator-activated receptor delta): listed by MetaLinksDB; metabolite binding; score 578
29. PPARG (Peroxisome proliferator-activated receptor gamma): listed by MetaLinksDB; metabolite binding; score 912; metabolite activation
30. RARA (Retinoic acid receptor alpha): listed by MetaLinksDB; metabolite binding; score 560
31. RARB (Retinoic acid receptor beta): listed by MetaLinksDB; metabolite binding; score 900; metabolite activation
32. RARG (Retinoic acid receptor gamma): listed by MetaLinksDB; metabolite binding; score 563
33. RXRA (Retinoic acid receptor RXR-alpha): listed by MetaLinksDB; metabolite binding; score 872
34. RXRB (Retinoic acid receptor RXR-beta): listed by MetaLinksDB; metabolite binding; score 558
35. RXRG (Retinoic acid receptor RXR-gamma): listed by MetaLinksDB; metabolite binding; score 518
36. THRA (Thyroid hormone receptor alpha): listed by MetaLinksDB; metabolite binding; score 518
37. THRB (Thyroid hormone receptor beta): listed by MetaLinksDB; metabolite binding; score 578
38. TRPV6 (Transient receptor potential cation channel subfamily V member 6): listed by MetaLinksDB; metabolite activation; score 907